EC 2.5.1.138: coumarin 8-geranyltransferase (BRENDA)
Reaction: geranyl diphosphate + esculetin = diphosphate + 8-geranylesculetin
Class: Transferases > Transferring alkyl or aryl groups, other than methyl groups > Transferring alkyl or aryl groups, other than methyl groups (only sub-subclass identified to date)
Synonyms: ClPT1, PT1a, umbelliferone 8-geranyltransferase

Protein:
- ClPT1 (A0A077K8G3); Citrus limon [Munakata 2014]

Substrates and products:
- the enzyme is specific for geranyl diphosphate as the prenyl donor and coumarin as the prenyl acceptor; Citrus limon [Munakata 2014]
- geranyl diphosphate + 5,7-dihydroxycoumarin -> diphosphate + ?; Citrus limon [Munakata 2014]
- geranyl diphosphate + 5-methoxy-7-hydroxycoumarin -> diphosphate + ?; Citrus limon [Munakata 2014]
- geranyl diphosphate + esculetin -> diphosphate + 8-geranylesculetin; Citrus limon [Munakata 2014]
- geranyl diphosphate + umbelliferone -> diphosphate + 8-geranylumbelliferone; Citrus limon [Munakata 2014]

Metals and ions:
- Mg2+ (assay in presence of Mg2+); Citrus limon [Munakata 2014]

Inhibitors (-):
- EDTA (10 mM, complete inhibition); Citrus limon [Munakata 2014]

Localisation:
- membrane (protein contains multiple transmembrane domains); Citrus limon [Munakata 2014]
- plastid; Citrus limon [Munakata 2014]

Source tissue:
- fruit; Citrus limon [Munakata 2014]
- leaf (high expression level in young and mature fruit); Citrus limon [Munakata 2014]

Variants:
- deletion of N-terminal 36 amino acids leads to significant increase in activity; Citrus limon [Munakata 2014]

Cloning:
- expression in Saccharomyces cerevisiae; Citrus limon [Munakata 2014]

Names used:
- PT1a; Citrus limon [Munakata 2014]
- umbelliferone 8-geranyltransferase; Citrus limon [Munakata 2014]

References:
[Munakata 2014] Munakata, R.; Inoue, T.; Koeduka, T.; Karamat, F.; Olry, A.; Sugiyama, A.; Takanashi, K.; Dugrand, A.; Froelicher, Y.; Tanaka, R.; Uto, Y.; Hori, H.; Azuma, J.; Hehn, A.; Bourgaud, F.; Yazaki, K. Molecular cloning and characterization of a geranyl diphosphate-specific aromatic prenyltransferase from lemon (2014), Plant Physiol., 166, 80-90.